MNXR164723: reaction in the MetaNetX namespace

Reaction: FADH2 (MNXM1105762) + 3 H(+) (MNXM1) + O2 (MNXM735438) + chloride (MNXM735978) + naphthomycin E (MNXM819287) = FAD (MNXM1364149) + Naphthomycin A (MNXM819284) + 2 H2O (WATER)
Mass and charge balanced.
Compounds:
- FADH2 (MNXM1105762; chebi:58307), C27H33N9O15P2, charge -2, SMILES CC1=CC2=C(C=C1C)N(C[C@H](O)[C@H](O)[C@H](O)COP(=O)([O-])OP(=O)([O-])OC[C@H]1O[C@@H](N3C=NC4=C3N=CN=C4N)[C@H](O)[C@@H]1O)C1=C(N2)C(=O)NC(=O)N1
- H(+) (MNXM1; mnx:PROTON), H, charge 1, SMILES [H+]
- O2 (MNXM735438; chebi:15379), O2, charge 0, SMILES O=O
- chloride (MNXM735978; chebi:17996), Cl, charge -1, SMILES [Cl-]
- naphthomycin E (MNXM819287; metacycM:CPD-21922), C40H47NO9, charge 0, SMILES CC1=CC2=C3C(=O)C=C(NC(=O)/C(C)=C\C=C/C=C/[C@H](C)[C@@H](O)CC(=O)/C(C)=C/C[C@H](O)/C=C/[C@H](C)[C@H](O)[C@@H](C)/C=C(\C)C(=O)C3=C1O)C2=O
- FAD (MNXM1364149; chebi:57692), C27H33N9O15P2, charge 0, SMILES CC1=CC2=C(C=C1C)N(C[C@H](O)[C@H](O)[C@H](O)COP(=O)(O)OP(=O)(O)OC[C@H]1O[C@@H](N3C=NC4=C3N=CN=C4N)[C@H](O)[C@@H]1O)C1=NC(=O)NC(=O)C1=N2
- Naphthomycin A (MNXM819284; chebi:197824), C40H46ClNO9, charge 0, SMILES CC1=C(O)C2=C3C(=O)C(Cl)=C(NC(=O)/C(C)=C\C=C/C=C/[C@H](C)[C@@H](O)CC(=O)/C(C)=C/C[C@H](O)/C=C/[C@H](C)[C@H](O)[C@@H](C)/C=C(\C)C2=O)C(=O)C3=C1
- H2O (WATER; mnx:WATER), H2O, charge 0, SMILES [H]O[H]
EC numbers: 1.14.19.M25

The same reaction in each source database:
- MetaCyc RXN-20303: naphthomycin E + FADH2 + chloride + dioxygen => naphthomycin A + FAD + 2 H2O
